Profilin interactions in the membrane
Profilin: many facets of a small protein. Rhonda J Davey, et al. Biophys Rev. 2020 Aug;12(4):827-849. PMC7429631, Fig. 1

Profilin interactions in the membrane. a Activation of the epidermal growth factor receptor (EGFR) by EGF phosphorylates phospholipase C (PLC) allowing the hydrolysis of profilin (Pfn)-bound PIP2 into diacetyl glycerol (DAG) and inositol 1,4,5-triphosphate (IP3) profilin. Both DAG and the Ca2+ fluctuations downstream of IP3 release activate phosphokinase C (PKC). b Activation of phosphatidylinositol-4,5-bisphosphate 3-kinase (PI3K) by growth factor (GF) activation of receptor tyrosine kinases (RTK), other agonists, and even extracellular profilin through an unknown receptor signal down the PI3K/Akt pathway, extracellular signal-related kinase (ERK) and mitogen-activated protein kinase (MEK) pathways, and also activate PKC. The activation of PKC phosphorylates profilin at S137. S137 phosphorylated profilin may interact with the p85 subunit of PI3K to downregulate signalling through the Akt-mTOR pathway. This results in the downregulation of the nuclear transcription factor NF-κβ and genes involved in cytoskeletal reorganisation. c The phosphatase and tensin homologue (PTEN) converts PI(3,4,5)P2 to PIP2, and the interaction with profilin prevents the ubiquitination and degradation of this enzyme, thus regulating the balance of PI(3,4,5)P2 and PIP2. PTEN is pro-apoptotic and the interaction with profilin promotes apoptotic pathways. The dashed line indicates that this may be an indirect effect

Text mining of the figure suggests these Homo sapiens genes: PTEN, MTOR, EGF
